Reaction: D-xylulose = alpha-D-xylose
Mass and charge balanced.
Compounds:
- D-xylulose (MNXM1371292; chebi:17140), C5H10O5, charge 0, SMILES O=C(CO)[C@@H](O)[C@H](O)CO
- alpha-D-xylose (MNXM146363; chebi:28518), C5H10O5, charge 0, SMILES O[C@@H]1[C@@H](O)[C@@H](O)OC[C@H]1O

The same reaction in each source database:
- SABIO-RK: alpha-D-Xylose = D-Xylulose
- SABIO-RK: alpha-D-Xylulose = alpha-D-Xylose

Names: xylose isomerase
EC numbers: 5.3.1.5 (xylose isomerase)
Source identifiers: SABIO-RK 9847, SABIO-RK 9849
MetaNetX MNXR197326
